Pathway figure: Novel concept of human antiviral protection: It's all about RNA (Review)
Paper: A novel concept of human antiviral protection: It's all about RNA (Review). Tamara Aripova, et al. Biomed Rep. 2022 Apr;16(4):29. PMC8889527, F2

Caption: The Interferon alarm system: Adapted from Onomoto et al (). Activation of the cytoplasmic receptors RIG-1 and MDA5 by viral dsRNAs, as well as endosomal receptors TLR 7/8 by ssRNAs, lead to phosphorylation of IRF3 and 7, and the pro-inflammatory factor NF-kB. These transcription factors induce the expression of interferon genes and inflammatory cytokines upon nuclear translocation. Newly synthesized interferons bind to their receptors on neighbouring cells and induce the expression of ISGs through the Jak/STAT pathway. Under the influence of the restriction factors encoded by these genes, the cell goes into an ‘alarm’ mode, and in this state, they halt protein synthesis, including that of viral proteins, and marks all newly synthesized proteins for degradation. Vesicular transport is slowed, which leads to inhibition of virion assembly and release. Excessive production of IFN induces cell apoptosis and is associated with the development of a cytokine storm. During a cytokine storm, there is the risk of the formation of autoimmune attacks. The lack of IFN production does not prepare cells for viral invasion and, as a result, exacerbates an infectious disease. RIG-1, retinoic acid inducible gene-1; MDA5, melanoma differentiation associated protein-5; TLR, toll-like receptor; IFN, interferon; IRF, IFN regulatory factor; NF-κB, nuclear factor-κB; JAK, Janus kinase; STAT, Signal Transducer and Activator of Transcription proteins; ISG, IFN stimulated gene; ssRNA, single stranded RNA.
